3-oxo-(15Z,18Z,21Z,24Z)-triacontatetraenoyl-CoA (cpd40414) in ModelSEED biochemistry

formula C51H80N7O18P3S, charge -4; SMILES CCCCC/C=C\C/C=C\C/C=C\C/C=C\CCCCCCCCCCCC(=O)CC(=O)SCCNC(=O)CCNC(=O)[C@H](O)C(C)(C)COP(=O)([O-])OP(=O)([O-])OC[C@H]1O[C@@H](n2cnc3c(N)ncnc32)[C@H](O)[C@@H]1OP(=O)([O-])[O-]; InChIKey ZXWSUHYGFMIIBP-TUGBWWEVSA-J

Synonyms: (15Z,18Z,21Z,24Z)-3-ketotriacontatetraenoyl-CoA(4-); (15Z,18Z,21Z,24Z)-3-ketotriacontatetraenoyl-coenzyme A(4-); (15Z,18Z,21Z,24Z)-3-oxotriacontatetraenoyl-coenzyme A(4-); 3'-phosphonatoadenosine 5'-{3-[(3R)-3-hydroxy-2,2-dimethyl-4-({3-[(2-{[(15Z,18Z,21Z,24Z)-3-oxotriaconta-15,18,21,24-tetraenoyl]sulfanyl}ethyl)amino]-3-oxopropyl}amino)-4-oxobutyl] diphosphate}; 3-keto-(15Z,18Z,21Z,24Z)-triacontatetraenoyl-CoA(4-); 3-oxo-(15Z,18Z,21Z,24Z)-triacontatetraenoyl-CoA(4-); 3-oxo-(15Z,18Z,21Z,24Z)-triacontatetraenoyl-coenzyme A(4-); 3-oxo-(all cis)-(omega-6)-triacontatetraenoyl-CoA(4-)

ChEBI 74286

Formed in:
- H+ + Malonyl-CoA + (13Z,16Z,19Z,22Z)-octacosatetraenoyl-CoA <=> CoA + CO2 + 3-oxo-(15Z,18Z,21Z,24Z)-triacontatetraenoyl-CoA (rxn50569)
Consumed in:
- NADPH + H+ + 3-oxo-(15Z,18Z,21Z,24Z)-triacontatetraenoyl-CoA <=> NADP + (3R)-hydroxy-(15Z,18Z,21Z,24Z)-triacontatetraenoyl-CoA (rxn50971)